MEF2B: innate immunity interactions
Curated in InnateDB. Organism: Homo sapiens.

MEF2B interacts with BCL6 (physical association). chromatin immunoprecipitation assay, germinal center B cell, tonsil, PMID 23974956
MEF2B interacts with CABIN1 (physical association). affinity chromatography technology, PMID 10531067; coimmunoprecipitation, epithelial cell, embryonic kidney cell line, PMID 23974956; affinity chromatography technology, PMID 23974956